# krueppel-like factor 15
KEGG ortholog K09210
Symbol: KLF15

## Functional classification
- KEGG Orthology (KO) > Brite Hierarchies > Protein families: genetic information processing > Transcription factors
- Transcription factors > Eukaryotic type > Zinc finger > Cys2His2 SP/KLF family and related proteins

## Genes in model organisms
- Homo sapiens (human): KLF15
- Mus musculus (house mouse): Klf15
- Rattus norvegicus (rat): Klf15
- Danio rerio (zebrafish): klf15, si:ch211-117k10.3

## References
- Suske G et al. Mammalian SP/KLF transcription factors: bring in the family. Genomics 85:551-6 (2005) doi:10.1016/j.ygeno.2005.01.005
